Reaction: beta-D-galactosyl-(1->3)-N-acetyl-D-glucosamine (MNXM1106995) + phosphate (MNXM9) = alpha-D-galactose 1-phosphate (MNXM1364213) + N-acetyl-beta-D-glucosamine (MNXM2138)
Mass and charge balanced.

The same reaction in each source database:
- ModelSEED: Phosphate + Lacto-N-biose = D-Galactose 1-phosphate + N-Acetyl-beta-D-glucosamine

Names: beta-D-galactopyranosyl-(1->3)-N-acetyl-D-hexosamine:phosphate galactosyltransferase; 1,3-beta-galactosyl-N-acetylhexosamine phosphorylase; LNBP; R06057; beta-D-Galactopyranosyl-(13)-N-acetyl-D-hexosamine:phosphate galactosyltransferase; galacto-N-biose phosphorylase; lacto-N-biose phosphorylase
EC numbers: 2.4.1.211 (1,3-beta-galactosyl-N-acetylhexosamine phosphorylase)
Source identifiers: ModelSEED rxn15537
MetaNetX MNXR196458
